11-Oxo-beta-amyrin (cpd21182) in ModelSEED biochemistry

formula C30H48O2, charge 0, mass 440.0; SMILES CC1(C)CC[C@]2(C)CC[C@]3(C)C(=CC(=O)[C@@H]4[C@@]5(C)CC[C@H](O)C(C)(C)[C@@H]5CC[C@]43C)[C@@H]2C1; InChIKey UKAIYBGRLWQHDQ-KWRVYEIKSA-N

Synonyms: 3beta-Hydroxyolean-12-en-11-one; 3beta-hydroxyolean-12-en-11-one

KEGG C19943; MetaCyc CPD-13667; ChEBI 63184

Formed in:
- NADPH + O2 + H+ + 11alpha-Hydroxy-beta-amyrin => 2 H2O + NADP + 11-Oxo-beta-amyrin (rxn16657, EC 1.14.13.134)
- 2 NADPH + 2 O2 + 2 H+ + beta-Amyrin => 3 H2O + 2 NADP + 11-Oxo-beta-amyrin (rxn16658, EC 1.14.13.134)
- 2 O2 + beta-Amyrin + 2 Reduced flavin <=> 3 H2O + 2 H+ + 2 Flavin + 11-Oxo-beta-amyrin (rxn40953, EC 1.14.14.152)
- O2 + Reduced flavin + 11alpha-Hydroxy-beta-amyrin <=> 2 H2O + H+ + Flavin + 11-Oxo-beta-amyrin (rxn42595)
- 2 O2 + beta-amyrin + 2 reduced [NADPH--hemoprotein reductase] <=> 3 H2O + 2 H+ + 11-Oxo-beta-amyrin + 2 oxidized [NADPH--hemoprotein reductase] (rxn50021)
- O2 + 11alpha-Hydroxy-beta-amyrin + reduced [NADPH--hemoprotein reductase] <=> 2 H2O + H+ + 11-Oxo-beta-amyrin + oxidized [NADPH--hemoprotein reductase] (rxn50023)
Consumed in:
- NADPH + O2 + H+ + 11-Oxo-beta-amyrin => H2O + NADP + 30-Hydroxy-11-oxo-beta-amyrin (rxn40147, EC 1.14.13.173)
- 3 NADPH + 3 O2 + 2 H+ + 11-Oxo-beta-amyrin => 4 H2O + 3 NADP + Enoxolone (rxn40150)
- O2 + Reduced flavin + 11-Oxo-beta-amyrin <=> H2O + H+ + Flavin + 30-hydroxy-11-oxo-beta-amyrin (rxn42128)
- 3 O2 + 3 Reduced flavin + 11-Oxo-beta-amyrin <=> 4 H2O + 4 H+ + 3 Flavin + 3-beta-hydroxyglycyrrhetinate (rxn45839, EC 1.14.14.115)
- 3 O2 + 11-Oxo-beta-amyrin + 3 reduced [NADPH--hemoprotein reductase] <=> 4 H2O + 4 H+ + Enoxolone + 3 oxidized [NADPH--hemoprotein reductase] (rxn50398)
- O2 + 11-Oxo-beta-amyrin + reduced [NADPH--hemoprotein reductase] <=> H2O + H+ + 30-Hydroxy-11-oxo-beta-amyrin + oxidized [NADPH--hemoprotein reductase] (rxn50399)